L-methionine-R-sulfoxide (cpd15497) in ModelSEED biochemistry

formula C5H11NO3S, charge 0, mass 165.0

BiGG metsox_R__L

Formed in:
- H2O2 + L-Methionine <=> H2O + L-methionine-R-sulfoxide (rxn08913)
- H2O [inside] + ATP [inside] + L-methionine-R-sulfoxide [outside] => ADP [inside] + Phosphate [inside] + H+ [inside] + L-methionine-R-sulfoxide [inside] (rxn08916)
- L-methionine-R-sulfoxide [inside] <=> L-methionine-R-sulfoxide [outside] (rxn08917)
Consumed in:
- trdrd + L-methionine-R-sulfoxide <=> H2O + L-Methionine + trdox (rxn08919)